Possible Homo sapiens genes, matched automatically to the figure's text: GPX1, CAT, ACACA, FASN, HMGCR, PPARA, IRS1, APOA1, TLR4, TNF

Caption: General overview of the underlying mechanism of natural polyphenols on MetS. Natural polyphenols improve the MetS mainly by increasing AMPK and IR/IRS1 activity and inactivating TLR4 pathway, which further induce the enhanced antioxidant and anti-inflammatory capacity.
Paper: Natural Polyphenols in Metabolic Syndrome: Protective Mechanisms and Clinical Applications. Shiyao Zhang, et al. Int J Mol Sci. 2021 Jun;22(11):6110. PMC8201163, F1
Pathway figure: Natural Polyphenols in Metabolic Syndrome: Protective Mechanisms and Clinical Applications
